MetaCyc pathway class: Storage Compound Biosynthesis

ModelSEED biochemistry holds 47 reactions in this class.

Pathways whose reactions all fall in this class (9):
- (R)- and (S)-3-hydroxybutanoate biosynthesis (engineered) (6 reactions)
- Calvin-Benson-Bassham cycle (13 reactions)
- cyanophycin metabolism (6 reactions)
- oxygenic photosynthesis (19 reactions)
- pentose phosphate pathway (partial) (3 reactions)
- photosynthesis light reactions (6 reactions)
- photosynthetic 3-hydroxybutanoate biosynthesis (engineered) (30 reactions)
- polyhydroxybutanoate biosynthesis (4 reactions)
- polyhydroxydecanoate biosynthesis (10 reactions)